MNXR164923: reaction in the MetaNetX namespace

Reaction: a reduced two electron carrier (MNXM36) + (15S)-hydroperoxyanandamide (MNXM819439) = (15S)-hydroxyanandamide (MNXM819440) + Acceptor (MNXM8975) + H2O (WATER)
Not balanced or not checked.

The same reaction in each source database:
- MetaCyc RXN-20576: (15S)-hydroperoxyanandamide + a reduced two electron carrier => (15S)-hydroxyanandamide + H2O + an oxidized electron carrier
